WNT9B: pathway-derived functional interactions
Reactome functional interaction network. Organism: Homo sapiens.

- WNT9B acts on [catalysis] CTNNB1, DVL1, DVL2, DVL3.
- WNT9B is functionally linked, without direction, to [same complex, shared input] FZD1, FZD10, FZD2, FZD3, FZD4, FZD5, FZD6, FZD7, FZD8, FZD9, LRP5, LRP6.
- WNT9B is inhibited by (-) [inhibition] CER1, SFRP4.